Curated chemical-gene interactions, Comparative Toxicogenomics Database
Organism: Rattus norvegicus

The compound results in increased activity of protein:
- Cat, Gsr (PMID 35126122)

Interactions in context:
- the compound inhibits the reaction [cyfluthrin results in decreased expression of ALB protein] (PMID 35126122)
- the compound inhibits the reaction [cyfluthrin results in decreased activity of CAT protein] (PMID 35126122)
- the compound affects the reaction [cyfluthrin affects the activity of GPT protein] (PMID 35126122)
- the compound inhibits the reaction [cyfluthrin results in decreased activity of GSR protein] (PMID 35126122)
- the compound inhibits the reaction [cyfluthrin results in increased expression of IL6 mRNA] (PMID 35126122)
- the compound inhibits the reaction [cyfluthrin results in increased expression of TNF mRNA] (PMID 35126122)

Effects on cell and tissue processes:
- the compound inhibits the reaction [cyfluthrin results in decreased alkaline phosphatase activity], in Liver (PMID 35126122)
- the compound inhibits the reaction [cyfluthrin results in increased alkaline phosphatase activity], in Serum (PMID 35126122)
- the compound results in decreased alkaline phosphatase activity, in Liver (PMID 35126122)
- the compound results in decreased alkaline phosphatase activity, in Serum (PMID 35126122)
- the compound inhibits the reaction [cyfluthrin results in increased DNA catabolic process, endonucleolytic], in Liver (PMID 35126122)
- the compound inhibits the reaction [[cyfluthrin affects mitotic cell cycle process] which results in increased G0 to G1 transition], in Liver (PMID 35126122)
- the compound inhibits the reaction [[cyfluthrin affects mitotic cell cycle process] which results in decreased G2/M transition of mitotic cell cycle], in Liver (PMID 35126122)
- the compound inhibits the reaction [[cyfluthrin affects glutathione metabolic process] which results in decreased abundance of Glutathione], in Liver (PMID 35126122)
- the compound inhibits the reaction [cyfluthrin results in decreased glutathione peroxidase activity], in Liver (PMID 35126122)
- the compound inhibits the reaction [cyfluthrin results in decreased glutathione transferase activity], in Liver (PMID 35126122)
- the compound affects hydrogen peroxide metabolic process, in Liver (PMID 35126122)
- [the compound affects hydrogen peroxide metabolic process] which results in decreased abundance of Hydrogen Peroxide, in Liver (PMID 35126122)
- the compound inhibits the reaction [[cyfluthrin affects hydrogen peroxide metabolic process] which results in increased abundance of Hydrogen Peroxide], in Liver (PMID 35126122)
- the compound inhibits the reaction [cyfluthrin results in increased lactate dehydrogenase activity], in Liver (PMID 35126122)
- the compound inhibits the reaction [cyfluthrin results in increased lactate dehydrogenase activity], in Serum (PMID 35126122)
- the compound inhibits the reaction [cyfluthrin results in decreased L-aspartate:2-oxoglutarate aminotransferase activity], in Liver (PMID 35126122)
- the compound inhibits the reaction [cyfluthrin results in increased L-aspartate:2-oxoglutarate aminotransferase activity], in Serum (PMID 35126122)
- the compound results in decreased L-aspartate:2-oxoglutarate aminotransferase activity, in Liver (PMID 35126122)
- the compound affects lipid oxidation, in Liver (PMID 35126122)
- [the compound affects lipid oxidation] which results in decreased abundance of Lipid Peroxides, in Liver (PMID 35126122)
- [the compound affects lipid oxidation] which results in decreased abundance of Thiobarbituric Acid Reactive Substances, in Liver (PMID 35126122)
- the compound inhibits the reaction [[cyfluthrin affects lipid oxidation] which results in increased abundance of Lipid Peroxides], in Liver (PMID 35126122)
- the compound inhibits the reaction [[cyfluthrin affects lipid oxidation] which results in increased abundance of Thiobarbituric Acid Reactive Substances], in Liver (PMID 35126122)
- the compound inhibits the reaction [[cyfluthrin affects mitotic cell cycle process] which results in decreased mitotic S phase], in Liver (PMID 35126122)
- the compound inhibits the reaction [cyfluthrin results in increased protein oxidation], in Liver (PMID 35126122)
- the compound inhibits the reaction [cyfluthrin results in decreased superoxide dismutase activity], in Liver (PMID 35126122)

Compound: basil oil (MeSH C051168)
